Published model iCB925: PEP-dependent transporter
Organism: an organism that the file does not name
1 reaction and 3 genes.
The model file names no subsystems; reactions are grouped by the subsystem or pathway that their identifiers have in BiGG, VMH, KEGG or MetaCyc, so a group may be only a fragment of its pathway.

reaction | equation | compartment | EC | gene rule | PMID
SBTpts: D-sorbitol transport via PEP:Pyr PTS | pep [cytoplasm] + sbt-D [extracellular] => pyr [cytoplasm] + sbt6p [cytoplasm] | several | - | Cbei_0339 or Cbei_0336 or Cbei_0337 | -